Pathway figure: Extrinsic apoptotic signaling pathway
Paper: Role of Extrinsic Apoptotic Signaling Pathway during Definitive Erythropoiesis in Normal Patients and in Patients with β-Thalassemia. Olga Raducka-Jaszul, et al. Int J Mol Sci. 2020 May;21(9):3325. PMC7246929, F1
Text mining of the figure suggests these Homo sapiens genes: TNF, FADD, TRADD, TRAF2
Text mining of the figure suggests these Mus musculus genes: Fasl, Tnf, Fas, Fadd, Tradd, Traf2

Caption: Extrinsic apoptotic signaling pathway. (a,b) Tumor necrosis factor (TNF) receptor superfamily member 6/tumor necrosis factor-related apoptosis-inducing (Fas/TRAIL) mediated apoptotic pathway leads to the formation of Complex I/death-inducing signaling complex (DISC) which consists of Fas-associated protein with death domain (FADD), procaspase 8/10 and cellular FLICE (FADD-like IL-1β-converting enzyme) inhibitory proteins (cFLIP). (c) Binding of tumor necrosis factor α (TNFα) to TNF-α receptor 1 (TNFR1) receptor causes the formation of Complex I (TNFR1-associated protein with death domain (TRADD), TNFR1, TNF receptor-associated factor 2 (TRAF2), TNFα-related receptor interacting protein (RIP), which in the next stage either activates the nuclear factor kappa-light-chain-enhancer of activated B cells (NF-κB) pathway or transforms into Complex II (TRADD, TNFR1, TRAF2, RIP, FADD, procaspase-8, procaspase-10).
